Kinetic measurements of one enzymatic reaction
Escherichia coli: Acting on carbohydrates and derivatives (EC 5.1.3), alsE (P32719). Source: Structural basis for substrate specificity in phosphate binding (beta/alpha)8-barrels: D-allulose 6-phosphate 3-epimerase from Escherichia coli K-12 (PMID 18700786).
  - forward direction; cofactor Co2+; pH 7.5; Km(D-Psicose 6-phosphate) 0.0016 ± 0.0004 M, kcat/Km(D-Psicose 6-phosphate) 2.9e+04 M^-1 s^-1, kcat 46 ± 4 s^-1, concentration(D-Psicose 6-phosphate) 2e-05 to 0.007 M
  - forward direction; cofactor Mn2+; pH 7.5; kcat 7.3 ± 0.5 s^-1, concentration(D-Psicose 6-phosphate) 2e-05 to 0.007 M, kcat/Km(D-Psicose 6-phosphate) 6600 M^-1 s^-1, Km(D-Psicose 6-phosphate) 0.0011 ± 0.0002 M
  - forward direction; cofactor Zn2+; pH 7.5; concentration(D-Psicose 6-phosphate) 2e-05 to 0.007 M, Km(D-Psicose 6-phosphate) 0.0033 ± 0.0004 M, kcat 2.2 ± 0.2 s^-1, kcat/Km(D-Psicose 6-phosphate) 700 M^-1 s^-1
  - forward direction; cofactor Co2+
Streptococcus pyogenes: Acting on carbohydrates and derivatives (EC 5.1.3). Source: Structural basis for substrate specificity in phosphate binding (beta/alpha)8-barrels: D-allulose 6-phosphate 3-epimerase from Escherichia coli K-12 (PMID 18700786).
  - forward direction; cofactor Co2+; pH 7.5; kcat 0.016 ± 0.002 s^-1, Km(D-Psicose 6-phosphate) 0.0011 ± 0.0003 M, kcat/Km(D-Psicose 6-phosphate) 14 M^-1 s^-1, concentration(D-Psicose 6-phosphate) 2e-05 to 0.007 M
  - forward direction; cofactor Mn2+; pH 7.5; Km(D-Psicose 6-phosphate) 0.0011 ± 6e-05 M, concentration(D-Psicose 6-phosphate) 2e-05 to 0.007 M, kcat/Km(D-Psicose 6-phosphate) 11 M^-1 s^-1, kcat 0.012 ± 0.001 s^-1
  - forward direction; cofactor Zn2+; pH 7.5; kcat 0.011 ± 0.001 s^-1, concentration(D-Psicose 6-phosphate) 2e-05 to 0.007 M, Km(D-Psicose 6-phosphate) 0.0018 ± 0.0004 M, kcat/Km(D-Psicose 6-phosphate) 6 M^-1 s^-1

Reaction: D-Psicose 6-phosphate <-> D-Fructose 6-phosphate (SABIO-RK)
MetaNetX Reaction: MNXR126336
Rhea Reaction: 28428 28429 28426 28427